Mouse Models of Human Gastric Cancer Subtypes With Stomach-Specific CreERT2-Mediated Pathway Alterations
Mouse Models of Human Gastric Cancer Subtypes With Stomach-Specific CreERT2-Mediated Pathway Alterations. Therese Seidlitz, et al. Gastroenterology. 2019 Dec;157(6):1599-1614.e2. PMC6902245, GA1

Possible Homo sapiens genes, matched automatically to the figure's text: PDXP, TP53, ANXA10, TGFB1, TGFB2, TGFB3, WNT1, WNT5A, WNT6, WNT7A, WNT8A, WNT8B, WNT10B, WNT2B, WNT16, WNT2, WNT3, WNT7B, WNT11, WNT9A, WNT9B, WNT4, WNT10A, WNT5B, WNT3A
